RNA18SN5 (Homo sapiens): relations recorded in Comparative Toxicogenomics Database

RNA18SN5 is affected by temozolomide [PMID 31758290]; thapsigargin [PMID 29453283]; tunicamycin [PMID 29453283].